AZD 1480
organism not stated, Comparative Toxicogenomics Database, MeSH C545606

AZD 1480 results in decreased activity of protein mutant form:
- JAK2 (PMID 21138246)

AZD 1480 results in decreased phosphorylation of protein:
- STAT3 (PMID 21486047)

Interactions in context:
- AZD 1480 binds to and results in decreased activity of JAK2 protein (PMID 21138246)
